UBR4 (Homo sapiens): relations recorded in Comparative Toxicogenomics Database
Gene-to-gene relations here were derived automatically, often by joining two papers through a shared chemical. They need not mean that one gene acts on the other.

UBR4 has its expression controlled by FGF2 [PMID 37664457].
UBR4 has its state changed by AQP7 [PMID 11972053, 32406909]; AQP9 [PMID 11972053, 19341753, 32406909]; AS3MT [PMID 28537708, 32406909]; CTSL [PMID 23968587, 32406909]; CXCL8 [PMID 25435355, 28238931]; GSTO1 [PMID 16930657, 32406909]; HSPA1A [PMID 25435355, 31730894]; PNP [PMID 12928150, 19248796, 32406909]; SLCO1B1 [PMID 16479312, 32406909].
UBR4 is affected by (-)-demecolcine [PMID 23649840]; 2,2',4,4'-Tetrabromodiphenyl ether [PMID 31675489]; 4,4'-sulfonyldiphenol [PMID 31601247]; CGP 52608 [PMID 28238834]; Copper [PMID 20971185]; Delta(9)-tetrahydrocannabinol [PMID 18454173]; FR900359 [PMID 37730182]; Lactic Acid [PMID 30851411]; N(alpha)-methyl-L-tryptophan [PMID 31054353]; Vincristine [PMID 23649840]; aflatoxin B1 [PMID 19770486, 27153756, 30157460]; arsenite(3-) [PMID 32406909]; atrazine [PMID 22378314]; bazedoxifene [PMID 19914376]; benzo[a]pyrene [PMID 21632981, 25435355, 27901495]; bisphenol A [PMID 31601247]; bisphenol F [PMID 34186270]; caffeine [PMID 35688186]; cisplatin [PMID 27594783]; cobalt dichloride [PMID 19320972]; copper(II) sulfate [PMID 19549813]; coumarin [PMID 35688186]; cyclosporin A [PMID 20106945, 25562108]; dicrotophos [PMID 28302478]; endosulfan [PMID 26615145].
UBR4 is affected by fulvestrant [PMID 31601247]; hexadecanoic acid [PMID 28073184]; ivermectin [PMID 32959892]; lead(0) [PMID 31636367]; menadione [PMID 20044591]; methyl methanesulfonate [PMID 23649840]; quercetin [PMID 21632981]; ribonucleotide; sodium arsenite [PMID 29301061]; sunitinib [PMID 31533062]; tebuconazole [PMID 30458266]; tunicamycin [PMID 22378314, 29453283].
UBR4 is in a complex with G3BP1; RORA.